Organism: Escherichia coli K-12 MG1655
General function: sodium ion transport
Specific function: Could be involved in the export of 2,3-dihydroxypropane-1-sulfonate (DHPS).

## Gene Ontology
Function: integral component of membrane; plasma membrane; sodium ion transport; symporter activity

Protein: Putative 2,3-dihydroxypropane-1-sulfonate exporter (yihP, b3877, UniProt P32137)